Chlorambucil Action Pathway (SMP0126596, PW128198)

Organism: Homo sapiens
Category: Drug Action

Description:
Chlorambucil is an antineoplastic agent from the nitrogen mustard alkylating class. It is indicated in the treatment of chronic lymphatic leukemia, lymphosarcoma, giant follicular lymphoma, Hodgkin's disease, non-Hodgkin's lymphoma, and Waldenström’s macroglobulinemia. This class of agents is named like that for their ability to add alkyl groups to many electronegative groups. They work by three different mechanisms all of which achieve the same result: death of the cancerous cell. The first mechanism of action is to attach alkyl groups to DNA bases. This causes the fragmentation of the DNA by repair enzymes. Secondly, the alkylating agents cause damage to DNA via the formation of cross-links. The cross-links prevent the DNA from being separated for synthesis or transcription. The third mechanism of action is the induction of mispairing of the bases, leading to many mutations.

Compounds and other labels in the diagram:
Adenine; Apoptosis; Chlorambucil; Guanine; Phenylacetic acid

References:
PMID 29126136, PMID 11114313, PMID 9031099, PMID 14871502